Reaction: NADH (MNXM10) + D-allulose (MNXM1372106) + H(+) (MNXM1) = D-altritol (MNXM11270) + NAD(+) (MNXM8)
Mass and charge balanced.

The same reaction in each source database:
- MetaCyc: D-altritol + NAD+ = keto-D-psicose + NADH + H+

Names: D-iditol 2-dehydrogenase
EC numbers: 1.1.1.15 (D-iditol 2-dehydrogenase)
Source identifiers: MetaCyc RXN-11827
MetaNetX MNXR196637
